Regulators of MST1 and MST2
Mammalian Sterile20-like Kinases: Signalings and Roles in Central Nervous System. Sheng Chen, et al. Aging Dis. 2018 Jun;9(3):537-552. PMC5988607, F3

Regulators of MST1 and MST2. Several regulators are involved in the MST1/2 signaling pathway. AMOT2 protein may potentially activate the Hippo-YAP pathway by sensing the mechanical alteration from the cell-cell junction. With the assistance GPCR, biological activation mediate Lats1/2 function in different circumstances. In addition, the SAV1/WW45 and RASSF can activate the MST1/2 through the interaction with SARAH domain. Caspase proteins from apoptotic processes can cleave the MST1/2 and promote human Hippo pathway. While PP2A, STRIPAK complex and TAO may own the potential effect on this pathway.

Possible Homo sapiens genes, matched automatically to the figure's text: LATS1, LATS2, LPA, C2, MST1
